glutathione amide metabolism

Organisms with evidence: Allochromatium vinosum, Marichromatium gracile
Source: MetaCyc

Reaction steps:
1. 2 glutathione amide + hydrogen peroxide => glutathione amide disulfide + 2 H2O (EC 1.11.1.17; RXN-6701)
   enzyme: glutathione amide-dependent peroxidase, gene not recorded
   enzyme: glutathione amide-dependent peroxidase [Marichromatium gracile], encoded by garA
   follows step 2
2. glutathione amide disulfide + NADH + H+ => 2 glutathione amide + NAD+ (EC 1.8.1.16; RXN-6702)
   enzyme: glutathione amide reductase, gene not recorded (protein glutathione amide reductase subunit); cofactors: FAD; inhibited by Cu2+
   enzyme: glutathione amide reductase [Marichromatium gracile], encoded by garB
3. glutathione amide + hydrogen sulfide + an oxidized unknown electron carrier => a reduced unknown electron carrier + glutathione amide perthiol (EC 1.8.99.-; RXN-6703)
   no enzyme is linked to this step in the database

Genes (2): garA, garB

Identifier: PWY-4181
Pathway class: Reductant Biosynthesis
Expected taxonomic range: Bacteria
References: PMID 8755912, 11544359, 9695921, 11399772

Summary:
glutathione amide (GASH) is one of several glutathione-related compounds that are found in prokaryotes [PMID 11544359]. The compound is produced at milimolar levels by the purple photosynthetic bacteria Allochromatium vinosum and Marichromatium gracile [PMID 8755912].

A GASH-dependent peroxidase has been identified in Marichromatium gracile. The enzyme belongs to the peroxiredoxin family, even though other members of the family are thioredoxin-dependent. Since this enzyme is capable of reducing hydrogen peroxide, and since Marichromatium gracile, while an anaerobic organism, is capable of surviving under microaerobic conditions, it was suggested that glutathione amide mediated peroxide detoxification represents an early adaptation for fighting oxidative stress [PMID 11399772].

During the reduction of peroxide, GASH forms a disulfide, similar to glutathione disulfide. However, GASH is maintained in a reduced state by a dedicated glutathione amide reductase (GAR), which converts it back to the reduced form, utilizing NADH [PMID 11399772].

When grown on hydrogen sulfide as a hydrogen donor, most of the GASH is converted to a perthiol form (GASSH), suggesting that it may be involved in sulfide metabolism in the organism, perhaps assiting the import of sufide into the cell, where it forms sulfur globules [PMID 9695921, 8755912].

Another amide derivative of glutathione is glutathionylspermidine (see glutathionylspermidine biosynthesis).
